Roles of palmitoylation during structural LTP
Roles of palmitoylation in structural long-term synaptic plasticity. Benjun Ji, et al. Mol Brain. 2021;14:8. PMC7802216, F5

Roles of palmitoylation during structural LTP. During LTP, more AMPARs are recruited to the postsynaptic membrane via exocytosis and anchored on an enlarged PSD and on Ankyrin-G, which more densely populate the submembrane region than in the basal state. Ankyrin-G molecules are targeted to perisynaptic sites of the spine head and spine neck to stabilize the spine structure through palmitoylation and binding to spectrin (1:1), which is a cytoskeletal protein that lines the intracellular side of the plasma membrane interacting with actin cytoskeletal protein. AMPAR, 4.1 N, spectrin, actin and associated molecules form a membrane-associated periodic skeleton (MPS) structure observed in spines, but the extent to which it exists and how it develops in dendrites remain unclear [, ]. Palmitoylation targets Rac1, Cdc42, Ras and LIMK1 to spine membrane where Rac1 and Cdc42 activate PAK. Next, phosphorylated LIMK1 by activated PAK phosphorylates Cofilin and inhibits its depolymerizing activity. Palmitoylated Ras seems to participate in spine morphological modification through downstream MEK/ERK signaling pathway. In addition, through downstream WAVE and WASP, Rac1 and Cdc42 also regulate Arp2/3-mediated actin polymerization, which can be inhibited by PICK1. Palmitoylation also seems to facilitate assembly of the complex containing AMPAR, ABP-L, N-cadherin and δ-catenin on the postsynaptic membrane, linking AMPAR trafficking to the actin cytoskeleton network through Rho signaling. Regulation of functional and structural plasticity is a highly sophisticated process which needs precise timing of coordinated work of plenty of factors. Interplay between the processes described above and other, unknown factors, may lead to enhanced synaptic transmission and enlarged spines. The sketch was prepared based on the data collected in this review. One squiggle denotes one or more palmitoyl chains attached to the target protein; Spectrin line icon denotes several spectrin molecules

Possible Homo sapiens genes, matched automatically to the figure's text: CDH2, PICK1, CDC42, RAC1, LIMK1, RHOA
Possible Mus musculus genes, matched automatically to the figure's text: Cdh2, Pick1, Cdc42, Rac1, Limk1, ras, Rhoa
